TAR-GLU (cpd29589) in ModelSEED biochemistry

Formed in:
- H2O + TAR-GLN <=> NH3 + TAR-GLU (rxn27756, EC 3.5.1.-)
- H2O + TAR-GLUME <=> Methanol + TAR-GLU (rxn27989, EC 3.1.1.-)
Consumed in:
- S-Adenosyl-L-methionine + TAR-GLU <=> S-Adenosyl-homocysteine + TAR-GLUME (rxn27760, EC 2.1.1.-)